# Escherichia coli O9a O-antigen
KEGG glycan G12953
Also called: (Man)4 (*)2

Properties
* Composition: (Man)4 (*)2

Classification
* O-antigens > Escherichia

Cross-references
* CCSD
* GlyTouCan: G54439QN
* JCGGDB: JCGG-STR027755

References
* Parolis LA et al. Structural studies of the O-antigen polysaccharide of Escherichia coli 09a. Carbohydr Res 155:272-6 (1986) PMID:3539334
